Enzyme: 2-dehydropantolactone reductase (Re-specific)
EC 1.1.1.168
Class: Oxidoreductases > Acting on the CH-OH group of donors > With NAD+ or NADP+ as acceptor
Systematic name: (R)-pantolactone:NADP+ oxidoreductase (Re-specific)
Also called: 2-oxopantoyl lactone reductase; ketopantoyl lactone reductase; 2-ketopantoyl lactone reductase; 2-dehydropantoyl-lactone reductase (A-specific); (R)-pantolactone:NADP+ oxidoreductase (A-specific); 2-dehydropantolactone reductase (A-specific)

Reaction
* (R)-pantolactone + NADP+ = 2-dehydropantolactone + NADPH + H+

Reactions in KEGG
* (R)-Pantolactone + NADP+ <=> Dihydro-4,4-dimethyl-2,3-furandione + NADPH + H+ (R03155)

Substrates
* (R)-pantolactone; NADP+

Products
* 2-dehydropantolactone; NADPH; H+

Comment
* The yeast enzyme differs from that from Escherichia coli [EC 1.1.1.214 2-dehydropantolactone reductase (Si-specific)], which is specific for the Si-face of NADP+, and in receptor requirements from EC 1.1.99.26 3-hydroxycyclohexanone dehydrogenase.

History
* EC 1.1.1.168 created 1976, modified 1986, modified 1999

References
* King HL Jr et al. Ketopantoyl lactone and ketopantoic acid reductases. Characterization of the reactions and purification of two forms of ketopantoyl lactone reductase. J Biol Chem 249:4689-95 (1974) PMID:4603075
* Wilken DR et al. Ketopantoic acid and ketopantoyl lactone reductases. Stereospecificity of transfer of hydrogen from reduced nicotinamide adenine dinucleotide phosphate. J Biol Chem 250:2311-4 (1975) PMID:234966
